Organism: Homo sapiens

## Function
Involved in adaptive immune response (PubMed:25365219). Promotes apoptosis, pro-caspase-9 maturation and activation of NF-kappa-B via NIK and IKK. May be an adapter protein between upstream TNFR1-TRADD-RIP complex and the downstream NIK-IKK-IKAP complex. Is a substrate for MALT1 (PubMed:18264101).

Enzyme or complex: BCL10 oligomer complex (B-cell lymphoma/leukemia 10, BCL10, UniProt O95999)